A glycan

## Properties
- Mass: 474.4
- Composition: (Gal)2 (LAra)1

This glycan is (Gal)2 (LAra)1.
KEGG glycan G11798

## Comment
- n=0-3

## References
- Tischer CA et al. New structural features of the polysaccharide from gum ghatti (Anogeissus latifola). Carbohydr Res 337:2205-10 (2002) PMID:12433484
